(+)-(1E,4E,6S,7R)-germacra-1(10),4-dien-6-ol synthase
EC 4.2.3.166
Class: Lyases > Carbon-oxygen lyases > Acting on phosphates
Systematic name: (2E,6E)-farnesyl-diphosphate diphosphate-lyase [cyclizing, (+)-(1E,4E,6S,7R)-germacra-1(10),4-dien-6-ol-forming]

[Reaction]
  (2E,6E)-farnesyl diphosphate + H2O = (+)-(1E,4E,6S,7R)-germacra-1(10),4-dien-6-ol + diphosphate

[Reactions in KEGG]
  trans,trans-Farnesyl diphosphate + H2O <=> (+)-(1E,4E,6S,7R)-Germacra-1(10),4-dien-6-ol + Diphosphate (R11831)

[Substrates]
  (2E,6E)-farnesyl diphosphate; H2O

[Products]
  (+)-(1E,4E,6S,7R)-germacra-1(10),4-dien-6-ol; diphosphate

[Comment]
  The enzyme has been identified in the bacterium Streptomyces pratensis. It is specific for (2E,6E)-farnesyl diphosphate.

[Orthologs]
  (+)-(1E,4E,6S,7R)-germacra-1(10),4-dien-6-ol synthase (K23024)

[History]
  EC 4.2.3.166 created 2017

[References]
  Rabe P et al. Conformational Analysis, Thermal Rearrangement, and EI-MS Fragmentation Mechanism of (1(10)E,4E,6S,7R)-Germacradien-6-ol by (13)C-Labeling Experiments. Angew Chem Int Ed Engl 54:13448-51 (2015) PMID:26361082
